Relations between molecules in a Homo sapiens pathway from INOH.
Pathway Commons derived these pairs by rule from the database's reactions. Any PMIDs belong to those reactions, and may not test the pair. Where INOH names a whole class, such as kinases, every member is listed, tested or not.

- Found in complexes with one another: FZD1, LRP5.
- Found in complexes with one another: FZD10, LRP5.
- Found in complexes with one another: FZD2, LRP5.
- Found in complexes with one another: FZD3, LRP5.
- Found in complexes with one another: FZD4, LRP5 [PMID 19837033].
- Found in complexes with one another: FZD5, LRP5.
- Found in complexes with one another: FZD6, LRP5.
- Found in complexes with one another: FZD7, LRP5.
- Found in complexes with one another: FZD8, LRP5.
- Found in complexes with one another: FZD9, LRP5.
- Found in complexes with one another: FZD1, LRP6.
- Found in complexes with one another: FZD10, LRP6.
- Found in complexes with one another: FZD2, LRP6.
- Found in complexes with one another: FZD3, LRP6.
- Found in complexes with one another: FZD4, LRP6.
- Found in complexes with one another: FZD5, LRP6 [PMID 22473993].
- Found in complexes with one another: FZD6, LRP6.
- Found in complexes with one another: FZD7, LRP6.
- Found in complexes with one another: FZD8, LRP6.
- Found in complexes with one another: FZD9, LRP6.
- Found in complexes with one another: LEF1, SMAD4.
- Found in complexes with one another: SMAD4, TCF7.
- Found in complexes with one another: SMAD4, TCF7L1.
- Found in complexes with one another: SMAD4, TCF7L2.

Genes (17): FZD1, FZD10, FZD2, FZD3, FZD4, FZD5, FZD6, FZD7, FZD8, FZD9, LEF1, LRP5, LRP6, SMAD4, TCF7, TCF7L1, TCF7L2

Pathway: Signaling with Wnt (Xenopus) ( Xenopus axis formation Wnt signaling pathway Diagram )